Pathway: lipoprotein biosynthesis (diacylglyceryl transfer)
Organism: Buchnera aphidicola subsp. Baizongia pistaciae (strain Bp)

Class: Protein modification

Member: Phosphatidylglycerol--prolipoprotein diacylglyceryl transferase, gene lgt (bbp_387), UniProt Q89AC7, EC 2.5.1.145
  L-cysteinyl-[prolipoprotein] + a 1,2-diacyl-sn-glycero-3-phospho-(1'-sn-glycerol) = an S-1,2-diacyl-sn-glyceryl-L-cysteinyl-[prolipoprotein] + sn-glycerol 1-phosphate + H(+) [RHEA:56712]
  Location: Cell membrane; Multi-pass membrane protein
  Function: Catalyzes the transfer of the diacylglyceryl group from phosphatidylglycerol to the sulfhydryl group of the N-terminal cysteine of a prolipoprotein, the first step in the formation of mature lipoproteins.
  Evidence for the pathway: by sequence model
